Type: complex
Organism: Homo sapiens

Targets:
1. [this complex] up-regulates Endocytosis (phenotype) (indirect). PMID 24130457
2. [this complex] up-regulates Receptor_mediated_ endocytosis (phenotype) (indirect). PMID 17522231
3. [this complex] up-regulates the quantity of oligopeptide (small molecule) by relocalization. PMID 25720354

Regulator: AP-2/clathrin vescicle
Identifier: SIGNOR-C249
Members: 1-phosphatidyl-1D-myo-inositol 4,5-bisphosphate, CLTA, CLTB, CLTCL1, CLTC, AP-2 complex